Reaction: ethanol (MNXM1108092) + pyrroloquinoline quinone (MNXM601) = H(+) (MNXM1) + acetaldehyde (MNXM75) + pyrroloquinoline quinol (MNXM765)
Mass and charge balanced.

The same reaction in each source database:
- BiGG: Acetaldehyde + Reduced pyrroloquinoline-quinone = Ethanol + Pyrroloquinoline-quinone
- ModelSEED: Pyrroloquinoline-quinone + Ethanol = Acetaldehyde + PQQH2

Names: Alcohol dehydrogenase forward rxn ethanol acetaldehyde; ethanol:cytochrome c oxidoreductase; R05198; alcohol dehydrogenase, forward rxn (ethanol -> acetaldehyde); alcohol dehydrogenase; alcohol dehydrogenase (cytochrome c)
EC numbers: 1.1.1.1 (alcohol dehydrogenase); 1.1.2.8 (alcohol dehydrogenase (cytochrome c)); 1.1.99.8 (Transferred entry: 1.1.2.7 and 1.1.2.8)
Source identifiers: BiGG ALCDkt, BiGG ALCDpp, ModelSEED rxn03517
MetaNetX MNXR95731
